S1a-S2a:*-C1y:R-R
KEGG reaction class RC00474 (atom-type changes at the reaction centre, the different atoms and the matched atoms)

[Substrate-product pairs]
  Thiol / Thioglucoside

[Reactions]
  Thioglucoside + H2O <=> Thiol + Sugar (R01237)
